Schematic representation of iron metabolism in the yeast model
Extension of the yeast metabolic model to include iron metabolism and its use to estimate global levels of iron‐recruiting enzyme abundance from cofactor requirements. Duygu Dikicioglu, et al. Biotechnol Bioeng. 2019 Mar;116(3):610-621. PMC6492170, F1

Schematic representation of iron metabolism in the yeast model. Pathways and metabolites are represented by uppercase and lowercase letters, respectively. Directionality of the fluxes through the pathway is specified by arrows (for single reaction steps) and block arrows (for lumped consecutive reaction steps). Metabolic enzymes are shown in teal colour. The cell and organelle boundaries are represented as double dashed lines; the mitochondrion, nucleus, vacuole and ER have cartoon representations. The minimal representation of iron metabolism in the existing Yeast 7.6 model is provided in (a). The details on the reductive, non‐reductive and xenosiderophore‐bound iron uptake, intracellular transport and storage of iron, haem and sirohaem biosynthetic and degradation pathways are provided in (b). Details regarding the biogenesis of Fe‐S clusters in the mitochondrion (ISC machinery), and the maturation of apoenzymes (A) into Fe‐S cluster‐bound holoenzymes (H) in the mitochondrion (ISC machinery), in the cytosol and in the nucleus (CIA machinery) are provided in (c). An empty scaffold (ES) and its sulphonylated form (SS) were introduced as pseudometabolites in the Fe‐S cluster formation mechanism. The regulation of iron uptake via the iron regulon, employing the negative feedback from Fe‐S cluster biogenesis, is demonstrated in (d). The shuttling of the signals representing the availability of mitochondrial iron (PS) and its depletion (AS) were introduced as pseudo‐metabolites to modulate and activate the reductive iron uptake routes. For simplifications of the function and activity of the iron regulon, see text [Color figure can be viewed at wileyonlinelibrary.com]

Possible Homo sapiens genes, matched automatically to the figure's text: FES, CA1, CMIP, GRP
